Precision Nephrology in Patients with Diabetes and Chronic Kidney Disease
Precision Nephrology in Patients with Diabetes and Chronic Kidney Disease. Michele Provenzano, et al. Int J Mol Sci. 2022 May;23(10):5719. PMC9144494, F2

Individual variation of response to metformin and GLP-1 receptor agonists based on pharmacogenomic variants. (A) The variant rs622342 (CC) of the SLC22A1 gene leads to a decreased activity of the OCT-1 transporter across the cellular membrane. OCT-1 transporter is responsible for the intra-hepatic transport of metformin. The reduction in metformin amount into these cells may contribute to a minor response to the drug. (B) TCF7L2 is involved in the molecular pathway, which facilitates the GLP-1-dependent insulin secretion from pancreatic β-cells. Its genetic variant rs7903146 (T allele) is associated with a positive response to the GLP-1 receptor agonist exenatide. This figure was originally created by the authors.

Text mining of the figure suggests these Homo sapiens genes: POU2F1, SLC22A1, CXCR1, GCG, GLP1R, EHMT1, ZGLP1, CTNNB1, TCF7L2
